MNXR193033: reaction in the MetaNetX namespace

Reaction: a glycoconjugate + CMP-(2-aminoethyl)phosphonate = CMP + a (2-aminoethyl)phosphonate-glycoconjugate
Not balanced or not checked.
Compounds:
- a glycoconjugate (MNXM1089737; metacycM:Glycoconjugates), H4O*, charge 0, SMILES [H]O[*]([H])([H])[H]
- CMP-(2-aminoethyl)phosphonate (MNXM1103498; chebi:147307), C11H19N4O10P2, charge -1, SMILES NC1=NC(=O)N([C@@H]2O[C@H](COP(=O)([O-])OP(=O)([O-])CC[NH3+])[C@@H](O)[C@H]2O)C=C1
- CMP (MNXM1103302; chebi:60377), C9H12N3O8P, charge -2, SMILES NC1=NC(=O)N([C@@H]2O[C@H](COP(=O)([O-])[O-])[C@@H](O)[C@H]2O)C=C1
- a (2-aminoethyl)phosphonate-glycoconjugate (MNXM1133820; metacycM:2-AEP-Glycoconjugates), C2H7NO3P*, charge 0, SMILES [*]OP(=O)([O-])CC[NH3+]
EC numbers: 2.7.1

The same reaction in each source database:
- MetaCyc RXN-21314: CMP-(2-aminoethyl)phosphonate + a glycoconjugate => a (2-aminoethyl)phosphonate-glycoconjugate + CMP + H+
